CLIC5A-EZR-PODXL complex
Homo sapiens, CORUM

Ezrin and podocalyxin colocalize with CLIC5A in glomeruli, and podocalyxin coimmunoprecipitates with CLIC5A from glomerular lysates.

Synonyms: CLIC5A-Ezrin-podocalyxin complex
Functions: actin cytoskeleton organization; podocyte foot
Disease: The authors postulate that the interaction between podocalyxin and subjacentfilamentous actin, which requires ezrin, is compromised in podocytes of CLIC5A-deficient mice, leading to dysfunction under unfavorable genetic or environmental conditions.
Cell line: renal glomeruli
Purification: confocal microscopy
Reference: PMID 20335315

Subunits (3):
- CLIC5 (CLIC family member 5): Chloride intracellular channel protein 5
- EZR (ezrin): Ezrin
- PODXL (podocalyxin like): Podocalyxin
